Dihydroergotamine
Cavia, Comparative Toxicogenomics Database, MeSH D004087

Interactions in context:
- Dihydroergotamine inhibits the reaction [Capsaicin results in increased expression of FOS protein] (PMID 8719796)
